RHEA:34911: D-methionine(in) = D-methionine(out)

Left side:
- D-methionine [D-methionine zwitterion] (inside): CHEBI:57932; formula C5H11NO2S, charge 0; SMILES CSCC[C@@H]([NH3+])C(=O)[O-]
Right side:
- D-methionine [D-methionine zwitterion] (outside): CHEBI:57932; formula C5H11NO2S, charge 0; SMILES CSCC[C@@H]([NH3+])C(=O)[O-]
Reaction SMILES (left to right): CSCC[C@@H]([NH3+])C(=O)[O-]>>CSCC[C@@H]([NH3+])C(=O)[O-]
Status: approved, transport across a membrane, chemically balanced.
